A glycan

Properties
* Composition: (GlcN)1 (Ino(acyl)-P)1 (Man)4 (EtN)3 (P)3 (protein)1

Pathways
* Glycosylphosphatidylinositol (GPI)-anchor biosynthesis (map00563)
* Metabolic pathways (map01100)

The glycan described above: (GlcN)1 (Ino(acyl)-P)1 (Man)4 (EtN)3 (P)3 (protein)1
KEGG glycan G00142

Comment
* Same as: C22972

Cross-references
* GlyTouCan: G34000ZP
* JCGGDB: JCGG-STR007921
